MetaCyc pathway: fungal bioluminescence

5 reactions in ModelSEED biochemistry, ordered through shared intermediates.

1. rxn45603 | unnamed reaction | NADPH + O2 + H+ + 2-[2-(3,4-dihydroxyphenyl)ethenyl]-6-hydroxy-pyran-4-one => H2O + NADP + (E)-6-(3,4-dihydroxystyryl)-3,4-dihydroxy-2H-pyran-2-one
2. rxn41047 | unnamed reaction | O2 + H+ + (E)-6-(3,4-dihydroxystyryl)-3,4-dihydroxy-2H-pyran-2-one => 4-[(E)-2-(3,4-dihydroxyphenyl)ethenyl]-1,7-dihydroxy-2,3,5-trioxabicyclo[2.2.2]oct-7-en-6-one
3. rxn43371 | unnamed reaction | 4-[(E)-2-(3,4-dihydroxyphenyl)ethenyl]-1,7-dihydroxy-2,3,5-trioxabicyclo[2.2.2]oct-7-en-6-one => CO2 + H+ + excited state (2E,5E)-6-(3,4-dihydroxyphenyl)-2-hydroxy-4-oxohexa-2,5-dienoate
4. rxn40892 | unnamed reaction | excited state (2E,5E)-6-(3,4-dihydroxyphenyl)-2-hydroxy-4-oxohexa-2,5-dienoate <=> hn + ground state (2E,5E)-6-(3,4-dihydroxyphenyl)-2-hydroxy-4-oxohexa-2,5-dienoate
5. rxn46843 | unnamed reaction | H2O + ground state (2E,5E)-6-(3,4-dihydroxyphenyl)-2-hydroxy-4-oxohexa-2,5-dienoate => Pyruvate + H+ + Caffeate | dG'0 -16.0 +/- 0.7 kcal/mol (eQuilibrator)

Classes: Bioluminescence